1810009N02Rik (MGI:MGI:1916349)
Organism: Mus musculus
Type: Gene Ontology causal activity model

Annotated activities:
- 1810009N02Rik has no recorded molecular function [GO_REF:0000015]
- 1810009N02Rik has no recorded biological process [GO_REF:0000015]
Other statements:
- 1810009N02Rik (located in mitochondrion) [PMID 18614015]